ANKRD26P1 (Homo sapiens): relations recorded in Comparative Toxicogenomics Database

ANKRD26P1 is affected by aflatoxin B1 [PMID 30157460]; aristolochic acid A [PMID 33212167]; benzo[a]pyrene [PMID 27901495]; butanal [PMID 26079696]; propanal [PMID 26079696]; valproic acid [PMID 29154799].